Automatic matches of the figure's words to Homo sapiens gene names (unchecked): TLR4, NOD2, RIPK2, CGAS, MAVS, NLRX1, DHX15, NLRP6, TRAF6, DHX9, TLR9, TLR7, TLR3, NOD1, NLRP11, MYD88, NLRP12, NLRC3, TRAF3, NLRC5, IRAK4, IRAK1, TBK1, NLRP14, NLRP4, NLRP2, NLRC4, IRF3, IRF8, IRF7, IRF5

Caption: Schematic representation of the role of the discussed NLRs in type I interferon signaling. The key viral sensing pathway components leading to type I interferon production are shown in the white boxes, and the interferon signal transduction pathways are depicted in bold lines in a schematically depicted cell. Cooperation and interference of NLRs are shown. Green: NLRs with enhancing activity, yellow: NLRs leading to reduced interferon (IFN) response due to degradation of key components, red: Inhibition of signaling by steric hindrance, orange: Negative regulation by unknown mechanism. Cooperating factors for viral RNA sensing by NLRs are shown in blue.
Paper: Role of NLRs in the Regulation of Type I Interferon Signaling, Host Defense and Tolerance to Inflammation. Ioannis Kienes, et al. Int J Mol Sci. 2021 Feb;22(3):1301. PMC7865845, F2
Pathway figure: Role of the discussed NLRs in type I interferon signaling
